A KEGG ortholog group

## Reactions catalysed
  ATP + Long-chain fatty acid + CoA <=> AMP + Diphosphate + Long-chain acyl-CoA (R00390)
  ATP + Hexadecanoic acid + CoA <=> AMP + Palmitoyl-CoA + Diphosphate (R01280)

## Pathways
  Fatty acid biosynthesis (map00061)
  Fatty acid degradation (map00071)
  Metabolic pathways (map01100)

## Modules
  beta-Oxidation, acyl-CoA synthesis (M00086)

## Functional classification
  Enzymes > 6. Ligases > 6.2  Forming carbon-sulfur bonds > 6.2.1  Acid-thiol ligases > 6.2.1.3  this ortholog

This ortholog is long-chain-fatty-acid---CoA ligase.
KEGG ortholog K28161
Symbol: fadD13
EC: 6.2.1.3

## Genes in model organisms
  Mycobacterium tuberculosis H37Rv: fadD13

## Cross-references
  COG: COG0318
  GO: 0004467

## References
  Khare G et al. Dissecting the role of critical residues and substrate preference of a Fatty Acyl-CoA Synthetase (FadD13) of Mycobacterium tuberculosis. PLoS One 4:e8387 (2009) doi:10.1371/journal.pone.0008387
  Andersson CS et al. The Mycobacterium tuberculosis very-long-chain fatty acyl-CoA synthetase: structural basis for housing lipid substrates longer than the enzyme. Structure 20:1062-70 (2012) doi:10.1016/j.str.2012.03.012
